EC 4.1.1.33: diphosphomevalonate decarboxylase (BRENDA) (part 3 of 3)
Reaction: ATP + (R)-5-diphosphomevalonate = ADP + phosphate + isopentenyl diphosphate + CO2

Source tissue (continued):
- small intestine; Gallus gallus [Gonzalez-Pacanowska 1985]
- spleen; Rattus norvegicus, Mus musculus [Michihara 2001a, Michihara 2003a, Michihara 2010]
- stem; Ginkgo biloba [Pang 2006]
- stem (constitutively expressed in roots, stems and leaves); Euphorbia helioscopia [Chai 2017]
- testis; Rattus norvegicus, Mus musculus, Cavia porcellus [Michihara 2001a, Michihara 2003a, Shimatani 2009, Michihara 2010]

Post-translational modification:
- intracellular glycosylation does not contribute to the difference between the 45000 MW form and the 37000 MW form of the enzyme; Rattus norvegicus [Michihara 1997]
- side-chain modification (subunits of the enzyme homodimer are connected via an intersubunit disulfide bond between the Cys210 residues. When mutagenesis replaces the disulfide-forming cysteine residue with serine, the thermostability of the enzyme is significantly lowered. In the presence of 2-mercaptoethanol, the wild-type enzyme is less stable to heat. The disulfide bond is predominantly formed in the cells); Saccharolobus solfataricus [Hattori 2015]

Variants:
- the DMD activity, which yields IPP from MVA-5-PP in the presence of ATP, is observed only with the wild type and with the D281N mutant; Saccharolobus solfataricus [Motoyama 2017]
- C210S (decrease in melting temperature by 12 degrees); Saccharolobus solfataricus [Hattori 2015]
- D281N (site-directed mutagenesis, the mutant only shows reduced diphosphomevalonate 3-kinase activity and phosphate elimination/decarboxylation); Saccharolobus solfataricus [Motoyama 2017]
- D281T (site-directed mutagenesis, the mutant only shows reduced diphosphomevalonate 3-kinase activity compared to wild-type, but is inactive in the process of phosphate elimination/decarboxylation); Saccharolobus solfataricus [Motoyama 2017]
- D281V (site-directed mutagenesis, the mutant only shows reduced diphosphomevalonate 3-kinase activity compared to wild-type, but is inactive in the process of phosphate elimination/decarboxylation); Saccharolobus solfataricus [Motoyama 2017]
- D283A (10000fold decrease in kcat value); Staphylococcus epidermidis [Barta 2012]
- D283A (catalytically deficient enzyme with 100000fold decreased kcat value); Staphylococcus epidermidis [Barta 2012]
- D302A (1000fold decrease in kcat value, still retains ability to stoichiometrically bind nucleotide triphosphates at the active site); Saccharomyces cerevisiae [Krepkiy 2004]
- D302N (100000fold decrease in kcat value, still retains ability to stoichiometrically bind nucleotide triphosphates at the active site); Saccharomyces cerevisiae [Krepkiy 2004]
- D306A (low activity); Rattus norvegicus [Qiu 2007]
- D306E (low activity); Rattus norvegicus [Qiu 2007]
- D306N (low activity); Rattus norvegicus [Qiu 2007]
- K18M (30fold decrease in kcat value, still retains ability to stoichiometrically bind nucleotide triphosphates at the active site); Saccharomyces cerevisiae [Krepkiy 2004]
- K208A (low activity); Rattus norvegicus [Qiu 2007]
- K23A (no activity); Rattus norvegicus [Qiu 2007]
- K27A (low activity); Rattus norvegicus [Qiu 2007]
- L79P (molecular dynamics simutation of the mutated enzyme, it is suggested that the temperature sensitive mutant phenotype of Saccharomyces cerevisiae is a result of a significant conformational change associates with the Leu 79 to Pro mutation); Saccharomyces cerevisiae [Weerasinghe 2010]
- L79P (mutation drastically impairs the oligomerization of the protein); Saccharomyces cerevisiae [Cordier 1999a]
- N17A (mutant exhibits a 15fold inflation in Km for 5-diphosphomevalonate); Homo sapiens [Voynova 2008]
- R154A (low activity); Rattus norvegicus [Qiu 2007]
- R161Q (mutant exhibits an about 1000fold diminution in specific activity, while binding the fluorescent substrate analog, TNP-ATP, comparably to wild type enzyme); Homo sapiens [Voynova 2008]
- R162A (low activity); Rattus norvegicus [Qiu 2007]
- R193T (modest effects on kinetics); Staphylococcus epidermidis [Skaff 2015]
- R74H (mutant increases specific activity on non-native substrate (3-hydroxy-3-methylbutyrate) by 4.8fold); Saccharomyces cerevisiae [Gogerty 2010]
- S120A (8fold diminution in kcat-value); Saccharomyces cerevisiae [Krepkiy 2005]
- S121A (42000fold diminution in kcat-value); Saccharomyces cerevisiae [Krepkiy 2005]
- S153A (18fold inflation in Kd-value for Mg-ATP, 35fold inflation in Km-value for Mg-ATP); Saccharomyces cerevisiae [Krepkiy 2005]
- S155A (26fold inflation in Km-value for Mg-ATP, 16fold inflation in Km-value for diphosphomevalonate); Saccharomyces cerevisiae [Krepkiy 2005]
- S162A (mutant shows reduced activity with 2fold decrease in Vm and 4 to 7fold increases in substrate Km values); Homo sapiens [Voynova 2008]
- S192A (1000fold decrease in kcat value); Staphylococcus epidermidis [Barta 2012]
- S192A (catalytically deficient enzyme with 1000fold decreased kcat value); Staphylococcus epidermidis [Barta 2012]
- S192A (the mutation decreases kcat by about 1000fold); Staphylococcus epidermidis [Barta 2011]
- S36A (limited solubility, impaired binding of fluorescent ATP analogue trinitrophenyl-ATP); Saccharomyces cerevisiae [Krepkiy 2005]
- W153F (modest effects on kinetics); Staphylococcus epidermidis [Skaff 2015]
- W19F (130fold increase in Km for (R)-5-diphosphomevalonate, 10fold increase in Km for ATP); Staphylococcus epidermidis [Skaff 2015]

Subunits:
- a diet containing 5% cholestyramine and 0.1% pravastatin induces a new enzyme species of 37000 Da; Rattus norvegicus [Michihara 2001c]
- x * 35500; Streptococcus pneumoniae [Reuther 2011]
- x * 37000, calculated; Saccharolobus solfataricus [Nishimura 2013]
- x * 37028, calculated from sequence; Saccharolobus solfataricus [Nishimura 2013]
- x * 43270, calculated from amino acid sequence; Ganoderma lucidum [Shi 2012]
- x * 45000, SDS-PAGE; Rattus norvegicus [Michihara 2001a]
- x * 45830, calculated from sequence; Hevea brasiliensis [Wu 2017]
- x * 45971, calculated from sequence; Euphorbia helioscopia [Chai 2017]
- x * 46600, calculated; Catharanthus roseus [Simkin 2011]
- x * 46600, calculated from amino acid sequence; Catharanthus roseus [Simkin 2011]
- dimer (1 * 47000, calculated from sequence and SDS-PAGE, and monomer); Bacopa monnieri [Abbassi 2015]
- dimer (2 * 37000, calculated and dynamic light scattering); Saccharolobus solfataricus [Hattori 2015]
- dimer (2 * 37000, enzyme form is induced by the diet containing cholestyramine and pravastin, SDS-PAGE); Rattus norvegicus [Michihara 1997]
- dimer (2 * 43500, SDS-PAGE); Gallus gallus [Alvear 1982]
- dimer (2 * 45000, SDS-PAGE); Rattus norvegicus [Toth 1996, Michihara 1997]
- dimer (2 * 46000, SDS-PAGE); Sus scrofa, Mus musculus [Chiew 1987, Michihara 2002]
- dimer (2 * 48000, SDS-PAGE); Saccharomyces cerevisiae [Krepkiy 2004]
- dimer (in solution, gel filtration); Staphylococcus aureus [Byres 2007]
- dimer (wild-type enzyme exists as homodimer, mutation L79P drastically impairs the oligomerization of the protein); Saccharomyces cerevisiae [Cordier 1999a]
- dimer (x-ray crystallography); Homo sapiens [Voynova 2008]
- homodimer (2 * 36000, gel filtration); Staphylococcus epidermidis [Barta 2011]
- monomer (1 * 42200, calculated and crystallization data); Trypanosoma brucei [Byres 2005]
- monomer (1 * 47000, calculated from sequence and SDS-PAGE, and dimer); Bacopa monnieri [Abbassi 2015]
- monomer (in solution, gel filtration); Trypanosoma brucei [Byres 2007]

Molecular weight:
- 100000 Da (gel filtration); Rattus norvegicus, Mus musculus [Toth 1996, Michihara 2002]
- 107000 Da (gel filtration); Saccharomyces cerevisiae [Krepkiy 2004]
- 35500 Da (x * 35500); Streptococcus pneumoniae [Reuther 2011]
- 36000 Da (2 * 36000, gel filtration); Staphylococcus epidermidis [Barta 2011]
- 36800 Da (SDS-PAGE); Trypanosoma brucei, Staphylococcus aureus [Byres 2007]
- 37000 Da (2 * 37000, calculated and dynamic light scattering); Saccharolobus solfataricus [Hattori 2015]
- 37000 Da (2 * 37000, enzyme form is induced by the diet containing cholestyramine and pravastin, SDS-PAGE); Rattus norvegicus [Michihara 1997]
- 37000 Da (x * 37000, calculated); Saccharolobus solfataricus [Nishimura 2013]
- 37028 Da (x * 37028, calculated from sequence); Saccharolobus solfataricus [Nishimura 2013]
- 42000 Da (gel filtration, Tris-HCl buffer, presence of 2-mercaptoethanol); Saccharolobus solfataricus [Hattori 2015]
- 42200 Da (gel filtration); Trypanosoma brucei [Byres 2005]
- 43270 Da (x * 43270, calculated from amino acid sequence); Ganoderma lucidum [Shi 2012]
- 43500 Da (2 * 43500, SDS-PAGE); Gallus gallus [Alvear 1982]
- 44000 Da (SDS-PAGE); Homo sapiens, Saccharomyces cerevisiae [Voynova 2008, Gogerty 2010]
- 44100 Da (SDS-PAGE); Saccharomyces cerevisiae [Byres 2007]
- 44120 Da (calculated from protein sequence); Saccharomyces cerevisiae [Gogerty 2010]
- 45000 Da (2 * 45000, SDS-PAGE); Rattus norvegicus [Toth 1996, Michihara 1997]
- 45000 Da (x * 45000, SDS-PAGE); Rattus norvegicus [Michihara 2001a]
- 46000 Da (2 * 46000, SDS-PAGE); Sus scrofa, Mus musculus [Chiew 1987, Michihara 2002]
- 46000 Da (SDS-PAGE); Cavia porcellus [Shimatani 2009]
- 46600 Da (x * 46600, calculated); Catharanthus roseus [Simkin 2011]
- 46600 Da (x * 46600, calculated from amino acid sequence); Catharanthus roseus [Simkin 2011]
- 47000 Da (MALDI-TOF); Bacopa monnieri [Abbassi 2015]
- 48000 Da (2 * 48000, SDS-PAGE); Saccharomyces cerevisiae [Krepkiy 2004]
- 48000 Da (calculated from sequence of cDNA); Ginkgo biloba [Pang 2006]
- 52000 Da (gel filtration, sodium phosphate buffer); Saccharolobus solfataricus [Hattori 2015]
- 81500 Da (sucrose density gradient centrifugation); Gallus gallus [Alvear 1982]
- 87600 Da (gel filtration); Gallus gallus [Alvear 1982]
- 88000 Da (gel filtration); Sus scrofa [Chiew 1987]
- 90000 Da (gel filtration); Rattus norvegicus [Michihara 1997]
- 94000 Da (MALDI-TOF); Bacopa monnieri [Abbassi 2015]

pH optimum:
- 4-6.5; Gallus gallus [Alvear 1982]
- 4-7; Mus musculus [Michihara 2002]
- 4.5-7; Gallus gallus [Cardemil 1985]
- 6; Cymbopogon citratus [Lalitha 1985]
- 7 (37000 MW form and 45000 MW form); Rattus norvegicus [Michihara 1997]
- 7.4 (assay at); Saccharomyces cerevisiae [Gogerty 2010]
- 8; Bacopa monnieri [Abbassi 2015]

pH range:
- 4-10 (pH 3.0: about 5% of maximal activity, pH 4.0-7.0: maximal activity, pH 10.0: about 40% of maximal activity); Mus musculus [Michihara 2002]
- 4-9 (about 35% of maximal activity at pH 4 and at pH 9, 37000 MW enzyme form); Rattus norvegicus [Michihara 1997]
- 6-9 (pH 6: about 35% of maximal activity, pH 9: about 30% of maximal activity, 45000 MW enzyme form); Rattus norvegicus [Michihara 1997]

Temperature optimum:
- 37 °C (assay at); Saccharomyces cerevisiae [Gogerty 2010]
- 45 °C; Bacopa monnieri [Abbassi 2015]

pI:
- 5 (isoelectric focusing); Mus musculus [Michihara 2002]
- 5.83 (calculated from sequence of cDNA); Ginkgo biloba [Pang 2006]
- 6.2 (calculated from sequence); Bacopa monnieri [Abbassi 2015]
- 6.5 (calculated from sequence); Hevea brasiliensis [Wu 2017]

pH stability:
- 4 (an acid-induced molten globule-like structure is observed at pH 4); Bacopa monnieri [Abbassi 2016]

Thermal stability:
- 40 °C (thermal denaturation causes rapid structural transitions at and above 40°C and transient exposure of hydrophobic residues at 50°C, leading to aggregation of the protein); Bacopa monnieri [Abbassi 2016]
- 78 °C (melting temperature, mutant C210S); Saccharolobus solfataricus [Hattori 2015]
- 80 °C (1 h, complete loss of activity in presence of 2-mercaptoethanol); Saccharolobus solfataricus [Hattori 2015]
- 90 °C (melting temperature, wild-type); Saccharolobus solfataricus [Hattori 2015]

Stability:
- enzyme is a multi-tryptophan protein, the tryptophan environment gets perturbed even at low concentrations of denaturant, and the unfolding is gradual and partially reversible. The secondary structure of MDD is quite stable in acidic as well as alkaline pH range; Bacopa monnieri [Abbassi 2016]
- no requirement for SH-containing reagents for stability; Gallus gallus [Alvear 1982]
- stabilized by phenylmethylsulfonyl fluoride, aprotinin and leupeptin; Rattus norvegicus [Hulcher 1991]

Storage:
- -20°C or -73°C, rat liver homogenate with 0.1 mM leupeptin, 0.75 mg/l aprotinin, 0.1 mM phenylmethylsulfonyl fluoride, 15 mM EDTA, 15 mM EGTA, stable for over 3 months; Rattus norvegicus [Hulcher 1991]
- -20°C, Tris-HCl buffer, pH 7.0, 20% glycerol, 75 mM KCl, stable for 1 month; Gallus gallus [Alvear 1982]
- 20°C, pH 7.0, half-life 68 h; Bacopa monnieri [Abbassi 2015]

Crystal structure:
- hanging drop vapor diffusion method, using 0.25 M sodium formate and 16% (w/v) PEG 3350; Staphylococcus epidermidis [Barta 2012]
- hanging drop vapour diffusion method using 0.1 M Tris-HCl (pH 8.0), 1.8 M sodium malonate; Staphylococcus aureus [Byres 2007]
- in complex wih adenosine 5'-(beta,gamma-imido)-triphosphate and Mg2+; Trypanosoma brucei [Byres 2005]
- MDD bound to diphosphoglycolyl proline and 6-fluoromevalonate diphosphate, hanging drop vapor diffusion method, using 0.25 M sodium formate and 16% (w/v) PEG 3350, at 20°C; Staphylococcus epidermidis [Barta 2011]
- molecular docking of inhibitor eriochrome black A, binds to the active site; Staphylococcus epidermidis [Skaff 2015]
- molecular docking of inhibitors 6-fluoromevalonate diphosphate and diphosphoglycolylproline; Staphylococcus aureus [Addo 2016]
- purified enzyme in complex with (R)-5-diphosphomevalonate and adenosine 5'-O-(3-thio)triphosphate or with (R)-5-diphosphomevalonate and ADP, X-ray diffraction structure determination and analysis at 1.5-1.7 A resolution; Saccharolobus solfataricus [Motoyama 2017]
- vapour diffusion method, with 0.1 M MES buffer pH 6.5, 20% PEG 5000 MME, 0.1 M NaCl, 1 mM dithiothreitol, and 0.2 M ammonium sulfate; Homo sapiens [Voynova 2008]
- wild-type and mutant S192A and D283A ternary complexes with inbhibitor 6-fluoromevalonate 5-diphosphate and ATPgammaS. During the catalytic mechanism, Asp283 correctly positions the mevalonate diphosphate acceptor substrate, while functioning as a catalytic base to abstract the acidic proton found on its C3-hydroxyl. This deprotonation facilitates an in-line transfer of the gamma-phosphoryl from the ATP donor. The Ser 107 side chain is appropriately positioned to hydrogen bond with both the beta- and gamma-phosphoryl groups of ATPgammaS within the ternary structure; Staphylococcus epidermidis [Barta 2012]

Cloning:
- cloned under the control of the yeast PMA1 strong promoter, expression in Saccharomyces cerevisiae. Wild-type sterol content is not fully restored suggesting that the Arabidopsis thaliana enzyme activity may not be optimal in yeast; Arabidopsis thaliana [Cordier 1999b]
- expressed in CV-1 cells; Homo sapiens [Hogenboom 2004]
- expressed in Escherichia coli BL21(DE3) cells; Rattus norvegicus, Trypanosoma brucei, Staphylococcus aureus, Homo sapiens, Streptococcus pneumoniae, Staphylococcus epidermidis [Qiu 2006b, Byres 2007, Voynova 2008, Reuther 2011, Barta 2011]
- expressed in Escherichia coli BL21(DE3) cells. Whole cells of Eschercihia coli produced ScMDD with an N-terminal 6xHis tag form isobutene from 3-hydroxy-3-methylbutyrate at a rate 0.154 nmol/h * g cells; Saccharomyces cerevisiae [Gogerty 2010]
- expressed in Saccharomyces cerevisiae; Ginkgo biloba, Catharanthus roseus [Pang 2006, Simkin 2011]
- expression in Escherichia coli; Saccharolobus solfataricus, Flavobacterium johnsoniae, Bacopa monnieri [Nishimura 2013, Hayakawa 2017, Abbassi 2015, Abbassi 2016]

Purification:
- 2 enzyme forms: MW 37000 and MW 45000. The MW 37000 enzyme form is induced by the diet containing cholestyramine and pravastin; Rattus norvegicus [Michihara 1997]
- both, the wild-type 6XHis tag ScMDD and the most active mutant R74H ScMDD2 purified by nickel affinity chromatography under anaerobic conditions, 90 to 95% homogenous; Saccharomyces cerevisiae [Gogerty 2010]
- Ni-Sepharose resin chromatography; Homo sapiens [Voynova 2008]
- Ni2+ chelating column chromatography and HiTrapQ Sepharose column chromatography; Trypanosoma brucei, Staphylococcus aureus [Byres 2007]
- Ni2+-NTA-Sepharose column chromatography and Resource Q anion-exchange chromatography; Staphylococcus epidermidis [Barta 2011]
- nickel affinity column chromatography and glutathione-Sepharose column chromatography; Streptococcus pneumoniae [Reuther 2011]
- nickel metal affinity column chromatography; Rattus norvegicus [Qiu 2007]

Application:
- biofuel production (enzyme establishes a possible route for biological production of petroleum based fuels and plastics by producing isobutene enzymatically); Saccharomyces cerevisiae [Gogerty 2010]
- drug development (siRNAs targeting mevalonate (diphospho) decarboxylase (MVD) are found to inhibit Dengue virus replication in a stable A549 subgenomic Renilla replicon cell line (Rluc-replicon) and in naive A549 cells after dengue type 2 (DEN-2) New Guinea C (NGC) live virus infection, knock down of mevalonate (diphospho) decarboxylase can inhibit dengue viral replication); Homo sapiens [Rothwell 2009]
- medicine (the upregulation of microRNA-214 and downregulation of mevalonate diphosphate decarboxylase transcription in the liver both play a role in the development of hypocholesterolemia in stroke-prone spontaneously hypertensive rats); Rattus norvegicus [Michihara 2015]
- pharmacology (the enzyme is an antibiotic target, since inhibition prevents the production of isopentenyl diphosphate); Streptococcus pneumoniae [Lefurgy 2010]
- synthesis (Agrobacterium rhizogenes-mediated transformation and overexpression in Panax ginseng hairy roots leads to 4.4fold higher stigmasterol content and the accumulation of phytosterols and ginsenosides); Panax ginseng [Kim 2014]

Names used:
- see also EC 2.7.1.185; Saccharolobus solfataricus [Motoyama 2017]
- diphosphomevalonate decarboxylase; Streptococcus pneumoniae, Saccharomyces cerevisiae [Lefurgy 2010, Gogerty 2010]
- diphosphomevalonte decarboxylase; Flavobacterium johnsoniae [Hayakawa 2017]
- DMD; Saccharolobus solfataricus, Flavobacterium johnsoniae [Nishimura 2013, Hayakawa 2017, Motoyama 2017]
- DPM-DC; Streptococcus pneumoniae [Lefurgy 2010]
- Fjoh_1389; Flavobacterium johnsoniae [Hayakawa 2017]
- MDD; Rattus norvegicus, Saccharomyces cerevisiae, Trypanosoma brucei, Staphylococcus aureus, Homo sapiens, Streptococcus pneumoniae, Staphylococcus epidermidis [Qiu 2006a, Qiu 2006b, Qiu 2007, Byres 2007, Voynova 2008, Reuther 2011, Barta 2011, Barta 2012]
- MDP; Mus musculus [Michihara 2003a]
- mevalonate 5'-diphosphate decarboxylase; Rattus norvegicus [Qiu 2007]
- Mevalonate 5-diphosphate decarboxylase; Rattus norvegicus, Saccharomyces cerevisiae, Catharanthus roseus [Qiu 2006b, Weerasinghe 2010, Simkin 2011]
- mevalonate diphosphate decarboxylase; Saccharomyces cerevisiae, Trypanosoma brucei, Staphylococcus aureus, Ginkgo biloba, Homo sapiens, Streptococcus pneumoniae, Staphylococcus epidermidis [Cordier 1999a, Byres 2007, Pang 2006, Voynova 2008, Reuther 2011, Barta 2011, Barta 2012]
- mevalonate diphospho decarboxylase; Homo sapiens [Rothwell 2009]
- Mevalonate pyrophosphate decarboxylase; Mus musculus, Cavia porcellus, Rattus norvegicus, Ganoderma lucidum [Michihara 2008, Shimatani 2009, Michihara 2010, Shi 2012]
- mevalonate pyrophosphate decraboxylase; Homo sapiens [Hogenboom 2004]
- Mevalonate-5-pyrophosphate decarboxylase; Rattus norvegicus, Ganoderma lucidum [Wang 2008, Ren 2010]
- MPD; Rattus norvegicus, Cavia porcellus [Michihara 2003b, Shimatani 2009, Michihara 2010]
- MvaD; Staphylococcus epidermidis [Skaff 2015]
- MVD; Saccharomyces cerevisiae, Ginkgo biloba, Homo sapiens, Ganoderma lucidum, Catharanthus roseus [Cordier 1999a, Pang 2006, Rothwell 2009, Shi 2012, Simkin 2011]
- phosphomevalonate decarboxylase; Haloferax volcanii [Vannice 2014]
- PMD; Haloferax volcanii, Hevea brasiliensis [Vannice 2014, Wu 2018]
- ScMDD; Saccharomyces cerevisiae [Gogerty 2010]
- ScMDD1 (improved mutant I145F); Saccharomyces cerevisiae [Gogerty 2010]
- ScMDD2 (improved mutant R74H); Saccharomyces cerevisiae [Gogerty 2010]
- scMVD; Saccharomyces cerevisiae [Weerasinghe 2010]
- SSO2989; Saccharolobus solfataricus [Nishimura 2013, Hattori 2015]
- SSO2989 (locus name); Saccharolobus solfataricus [Nishimura 2013]

References:
[Alvear 1982] Alvear, M.; Jabalquinto, A.M.; Eyzaguirre, J.; Cardemil, E. Purification and characterization of avian liver mevalonate-5-pyrophosphate decarboxylase (1982), Biochemistry, 21, 4646-4650.
[Gonzalez-Pacanowska 1985] Gonzalez-Pacanowska, D.; Marco, C.; Garcia-Martinez, J.; Garcia-Peregrin, E. Role of mevalonate-5-pyrophosphate decarboxylase in the regulation of chick intestinal cholesterogenesis (1985), Biochim. Biophys. Acta, 833, 449-455.
[Cardemil 1985] Cardemil, E.; Jabalquinto, A.M. Mevalonate 5-pyrophosphate decarboxylase from chicken liver (1985), Methods Enzymol., 110, 86-92.
[Lalitha 1985] Lalitha, R.; George, R.; Ramasarma, T. Mevalonate decarboxylation in lemon grass leaves (1985), Phytochemistry, 24, 2569-2571.
[Chiew 1987] Chiew, Y.E.; O'Sullivan, W.J.; Lee, Ch.S. Studies on pig liver mevalonate-5-diphosphate decarboxylase (1987), Biochim. Biophys. Acta, 916, 271-278.
[Toth 1996] Toth, M.J.; Huwyler, L.; Park, J. Purification of rat liver mevalonate pyrophosphate decarboxylase (1996), Prep. Biochem. Biotechnol., 26, 47-51.
[Michihara 1997] Michihara, A.; Sawamura, M.; Nara, Y.; Ikeda, K.; Yamori, Y. Purification and characterization of two mevalonate pyrophosphate decarboxylases from rat liver: a novel molecular species of 37 kDa (1997), J. Biochem., 122, 647-654.
[Hulcher 1991] Hulcher, F.H. Modification of the radiochemical assay of rat liver mevalonate-5-diphosphate decarboxylase and induction and stabilization of the activity (1991), Biochem. Biophys. Res. Commun., 181, 1449-1455.
[Michihara 2001a] Michihara, A.; Akasaki, K.; Yamori, Y.; Tsuji, H. Tissue distribution of a major mevalonate pyrophosphate decarboxylase in rats (2001), Biol. Pharm. Bull., 24, 1231-1234.
[Michihara 2001c] Michihara, A.; Sawamura, M.; Yamori, Y.; Akasaki, K.; Tsuji, H. Difference in subcellular distribution between 45- and 37-kDa mevalonate pyrophosphate decarboxylase in rat liver (2001), Biol. Pharm. Bull., 24, 1347-1350.
[Michihara 2002] Michihara, A.; Akasaki, K.; Yamori, Y.; Tsuji, H. Purification and characterization of mouse mevalonate pyrophosphate decarboxylase (2002), Biol. Pharm. Bull., 25, 302-306.
[Michihara 2003a] Michihara, A.; Akasaki, K.; Yamori, Y.; Tsuji, H. Change in the protein level of mevalonate pyrophosphate decarboxylase in tissues of mouse by pravastatin (2003), Biol. Pharm. Bull., 26, 1082-1085.
[Michihara 2003b] Michihara, A.; Sawamura, M.; Yamori, Y.; Akasaki, K.; Tsuji, H. Probucol decreases mevalonate pyrophosphate decarboxylase in the rat liver (2003), Biol. Pharm. Bull., 26, 1484-1486.
[Cordier 1999a] Cordier, H.; Lacombe, C.; Karst, F.; Berges, T. The Saccharomyces cerevisiae mevalonate diphosphate decarboxylase (erg19p) forms homodimers in vivo, and a single substitution in a structurally conserved region impairs dimerization (1999), Curr. Microbiol., 38, 290-294.
[Hogenboom 2004] Hogenboom, S.; Tuyp, J.J.M.; Espeel, M.; Koster, J.; Wanders, R.J.A.; Waterham, H.R. Human mevalonate pyrophosphate decarboxylase is localized in the cytosol (2004), Mol. Genet. Metab., 81, 216-224.
[Cordier 1999b] Cordier, H.; Karst, F.; Berges, T. Heterologous expression in Saccharomyces cerevisiae of an Arabidopsis thaliana cDNA encoding mevalonate diphosphate decarboxylase (1999), Plant Mol. Biol., 39, 953-967.
[Byres 2005] Byres, E.; Martin, D.M.A.; Hunter, W.N. A preliminary crystallographic analysis of the putative mevalonate diphosphate decarboxylase from Trypanosoma brucei (2005), Acta Crystallogr. Sect. F, F61, 581-584.
[Krepkiy 2005] Krepkiy, D.V.; Miziorko, H.M. Investigation of the functional contributions of invariant serine residues in yeast mevalonate diphosphate decarboxylase (2005), Biochemistry, 44, 2671-2677.
[Krepkiy 2004] Krepkiy, D.; Miziorko, H.M. Identification of active site residues in mevalonate diphosphate decarboxylase: implications for a family of phosphotransferases (2004), Protein Sci., 13, 1875-1881.
[Qiu 2006a] Qiu, Y.; Li, D. Bifunctional inhibitors of mevalonate kinase and mevalonate 5-diphosphate decarboxylase (2006), Org. Lett., 8, 1013-1016.
[Qiu 2006b] Qiu, Y.; Li, D. Inhibition of mevalonate 5-diphosphate decarboxylase by fluorinated substrate analogs (2006), Biochim. Biophys. Acta, 1760, 1080-1087.
[Qiu 2007] Qiu, Y.; Gao, J.; Guo, F.; Qiao, Y.; Li, D. Mutation and inhibition studies of mevalonate 5-diphosphate decarboxylase (2007), Bioorg. Med. Chem. Lett., 17, 6164-6168.
[Byres 2007] Byres, E.; Alphey, M.S.; Smith, T.K.; Hunter, W.N. Crystal structures of Trypanosoma brucei and Staphylococcus aureus mevalonate diphosphate decarboxylase inform on the determinants of specificity and reactivity (2007), J. Mol. Biol., 371, 540-553.
[Pang 2006] Pang, Y.; Shen, G.; Berges, T.; Cardier, H.; Wu, W.; Sun, X.; Tang, K. Molecular cloning, characterization and heterologous expression in Saccharomyces cerevisiae of a mevalonate diphosphate decarboxylase cDNA from Ginkgo biloba (2006), Physiol. Plant., 127, 19-27.
[Wang 2008] Wang, Y.; Muneton, S.; Sjoevall, J.; Jovanovic, J.N.; Griffiths, W.J. The effect of 24S-hydroxycholesterol on cholesterol homeostasis in neurons: quantitative changes to the cortical neuron proteome (2008), J. Proteome Res., 7, 1606-1614.
[Voynova 2008] Voynova, N.E.; Fu, Z.; Battaile, K.P.; Herdendorf, T.J.; Kim, J.J.; Miziorko, H.M. Human mevalonate diphosphate decarboxylase: characterization, investigation of the mevalonate diphosphate binding site, and crystal structure (2008), Arch. Biochem. Biophys., 480, 58-67.
[Michihara 2008] Michihara, A.; Morita, S.; Toda, K.; Akasaki, K.; Tsuji, H. Mevalonate pyrophosphate decarboxylase is predominantly located in the cytosol of both B16 and B16F10 cells in mouse melanoma treated with lovastatin (2008), J. Health Sci., 54, 216-223.
[Shimatani 2009] Shimatani, M.; Michihara, A.; Akasaki, K. Tissue distribution of mevalonate pyrophosphate decarboxylase in guinea pig (2009), Biol. Pharm. Bull., 32, 1476-1479.
[Ren 2010] Ren, A.; Qin, L.; Shi, L.; Dong, X.; Mu, D.S.; Li, Y.X.; Zhao, M.W. Methyl jasmonate induces ganoderic acid biosynthesis in the basidiomycetous fungus Ganoderma lucidum (2010), Biores. Technol., 101, 6785-6790.
[Lefurgy 2010] Lefurgy, S.T.; Rodriguez, S.B.; Park, C.S.; Cahill, S.; Silverman, R.B.; Leyh, T.S. Probing ligand-binding pockets of the mevalonate pathway enzymes from Streptococcus pneumoniae (2010), J. Biol. Chem., 285, 20654-20663.
[Weerasinghe 2010] Weerasinghe, S.; Samantha Dassanayake, R. Simulation of structural and functional properties of mevalonate diphosphate decarboxylase (MVD) (2010), J. Mol. Model., 16, 489-498.
[Rothwell 2009] Rothwell, C.; Lebreton, A.; Young Ng, C.; Lim, J.Y.; Liu, W.; Vasudevan, S.; Labow, M.; Gu, F.; Gaither, L.A. Cholesterol biosynthesis modulation regulates dengue viral replication (2009), Virology, 389, 8-19.
[Gogerty 2010] Gogerty, D.S.; Bobik, T.A. Formation of isobutene from 3-hydroxy-3-methylbutyrate by diphosphomevalonate decarboxylase (2010), Appl. Environ. Microbiol., 76, 85004-8010.
[Reuther 2011] Reuther, G.; Harris, R.; Girvin, M.; Leyh, T.S. Backbone 1H, 13C, 15N NMR assignments of the unliganded and substrate ternary complex forms of mevalonate diphosphate decarboxylase from Streptococcus pneumoniae (2011), Biomol. NMR Assign., 5, 11-14.
[Barta 2011] Barta, M.L.; Skaff, D.A.; McWhorter, W.J.; Herdendorf, T.J.; Miziorko, H.M.; Geisbrecht, B.V. Crystal structures of Staphylococcus epidermidis mevalonate diphosphate decarboxylase bound to inhibitory analogs reveal new insight into substrate binding and catalysis (2011), J. Biol. Chem., 286, 23900-23910.
[Michihara 2010] Michihara, A.; Shimatani, M.; Akasaki, K. Comparison of the gene expression levels of mevalonate pyrophosphate decarboxylase between stroke-prone spontaneously hypertensive and Wistar Kyoto rats (2010), J. Health Sci., 56, 733-737.
[Nishimura 2013] Nishimura, H.; Azami, Y.; Miyagawa, M.; Hashimoto, C.; Yoshimura, T.; Hemmi, H. Biochemical evidence supporting the presence of the classical mevalonate pathway in the thermoacidophilic archaeon Sulfolobus solfataricus (2013), J. Biochem., 153, 415-420.
[Barta 2012] Barta, M.L.; McWhorter, W.J.; Miziorko, H.M.; Geisbrecht, B.V. Structural basis for nucleotide binding and reaction catalysis in mevalonate diphosphate decarboxylase (2012), Biochemistry, 51, 5611-5621.
[Vannice 2014] Vannice, J.C.; Skaff, D.A.; Keightley, A.; Addo, J.K.; Wyckoff, G.J.; Miziorko, H.M. Identification in Haloferax volcanii of phosphomevalonate decarboxylase and isopentenyl phosphate kinase as catalysts of the terminal enzyme reactions in an archaeal alternate mevalonate pathway (2014), J. Bacteriol., 196, 1055-1063.
[Shi 2012] Shi, L.; Qin, L.; Xu, Y.; Ren, A.; Fang, X.; Mu, D.; Tan, Q.; Zhao, M. Molecular cloning, characterization, and function analysis of a mevalonate pyrophosphate decarboxylase gene from Ganoderma lucidum (2012), Mol. Biol. Rep., 39, 6149-6159.
[Simkin 2011] Simkin, A.J.; Guirimand, G.; Papon, N.; Courdavault, V.; Thabet, I.; Ginis, O.; Bouzid, S.; Giglioli-Guivarch, N.; Clastre, M. Peroxisomal localisation of the final steps of the mevalonic acid pathway in planta (2011), Planta, 234, 903-914.
[Hattori 2015] Hattori, A.; Unno, H.; Goda, S.; Motoyama, K.; Yoshimura, T.; Hemmi, H. In vivo formation of the protein disulfide bond that enhances the thermostability of diphosphomevalonate decarboxylase, an intracellular enzyme from the hyperthermophilic archaeon Sulfolobus solfataricus (2015), J. Bacteriol., 197, 3463-3471.
[Kim 2014] Kim, Y.K.; Kim, Y.B.; Uddin, M.R.; Lee, S.; Kim, S.U.; Park, S.U. Enhanced triterpene accumulation in Panax ginseng hairy roots overexpressing mevalonate-5-pyrophosphate decarboxylase and farnesyl pyrophosphate synthase (2014), ACS Synth. Biol., 3, 773-779 .
[Skaff 2015] Skaff, D.A.; McWhorter, W.J.; Geisbrecht, B.V.; Wyckoff, G.J.; Miziorko, H.M. Inhibition of bacterial (R)-5-diphosphomevalonate decarboxylase by eriochrome compounds (2015), Arch. Biochem. Biophys., 566, 1-6 .
[Hayakawa 2017] Hayakawa, H.; Sobue, F.; Motoyama, K.; Yoshimura, T.; Hemmi, H. Identification of enzymes involved in the mevalonate pathway of Flavobacterium johnsoniae (2017), Biochem. Biophys. Res. Commun., 487, 702-708 .
[Michihara 2015] Michihara, A.; Ide, N.; Mizutani, Y.; Okamoto, M.; Uchida, M.; Matsuoka, H.; Akasaki, K. Involvement of microRNA214 and transcriptional regulation in reductions in mevalonate pyrophosphate decarboxylase mRNA levels in stroke-prone spontaneously hypertensive rat livers (2015), Biosci. Biotechnol. Biochem., 79, 1759-1770 .
[Chai 2017] Chai, J.; Wang, D.; Peng, Y.; Zhao, X.; Zhang, Q.; Li, P.; Fang, X.; Wang, M.; Cai, X. Molecular cloning, expression and immunolocalization analysis of diphosphomevalonate decarboxylase involved in terpenoid biosynthesis from Euphorbia helioscopia L. (2017), Biotechnol. Biotechnol. Equip., 31, 1106-1115 .
[Abbassi 2015] Abbassi, S.J.; Vishwakarma, R.K.; Patel, P.; Kumari, U.; Khan, B.M. Bacopa monniera recombinant mevalonate diphosphate decarboxylase Biochemical characterization (2015), Int. J. Biol. Macromol., 79, 661-668 .
[Abbassi 2016] Abbassi, S.; Patel, K.; Khan, B.; Bhosale, S.; Gaikwad, S. Functional and conformational transitions of mevalonate diphosphate decarboxylase from Bacopa monniera (2016), Int. J. Biol. Macromol., 83, 160-170 .
[Addo 2016] Addo, J.; Skaff, D.; Miziorko, H. Active site binding modes of inhibitors of Staphylococcus aureus mevalonate diphosphate decarboxylase from docking and molecular dynamics simulations (2016), J. Mol. Model., 22, 1-18 .
[Wu 2017] Wu, C.; Li, Y.; Nie, Z.; Dai, L.; Kang, G.; Zeng, R. Molecular cloning and expression analysis of the mevalonate diphosphate decarboxylase gene from the latex of Hevea brasiliensis (2017), Tree Genet. Genomes, 13, 22 .
[Wu 2018] Wu, C.; Lan, L.; Li, Y.; Nie, Z.; Zeng, R. The relationship between latex metabolism gene expression with rubber yield and related traits in Hevea brasiliensis (2018), BMC Genomics, 19, 897 .
[Motoyama 2017] Motoyama, K.; Unno, H.; Hattori, A.; Takaoka, T.; Ishikita, H.; Kawaide, H.; Yoshimura, T.; Hemmi, H. A single amino acid mutation converts (R)-5-diphosphomevalonate decarboxylase into a kinase (2017), J. Biol. Chem., 292, 2457-2469 .